Organism: Homo sapiens
Type: enzyme
EC: 4.1.2.13
General function: Involved in fructose-bisphosphate aldolase activity
Domains: Glycolytic (PF00274)

## Reactions
reaction R01068 (experimental data)
reaction R01070 (experimental data)
reaction R01829 (experimental data)
reaction R02568 (experimental data)

## Associated metabolites
Glyceraldehyde 3-phosphate; Fructose 1,6-bisphosphate; Dihydroxyacetone phosphate; Fructose 1-phosphate; Zinc; D-Erythrose 4-phosphate; Sedoheptulose 1,7-bisphosphate; Glyceraldehyde

## Pathways
Fructose and mannose metabolism (map00051); glycolysis; Glycolysis / Gluconeogenesis (map00010); Pentose phosphate pathway (map00030)

## Gene Ontology
Biological process: fructose metabolic process; fructose 1,6-bisphosphate metabolic process; glycolysis; response to hypoxia; aging; response to organic cyclic compound; apoptotic process; organ regeneration; protein heterotetramerization; response to organic nitrogen; protein homotetramerization; gluconeogenesis; small molecule metabolic process
Cellular component: axon; mitochondrion; cytosol; cytoskeleton
Function: catalytic activity; carbon-carbon lyase activity; lyase activity; fructose-bisphosphate aldolase activity; aldehyde-lyase activity
Molecular function: cytoskeletal protein binding; fructose-bisphosphate aldolase activity
Process: glycolysis; glucose catabolic process; glucose metabolic process; hexose metabolic process; monosaccharide metabolic process; alcohol metabolic process; small molecule metabolic process; metabolic process

## References
PMID 14702039, PMID 15489334, PMID 19608861, PMID 16916647, PMID 3105602, PMID 3267224, PMID 2209624, PMID 11399750, PMID 11876650, PMID 15537755

Protein: Fructose-bisphosphate aldolase C (gene ALDOC, UniProt P09972, HMDBP00979, locus 17cen-q12); also called Brain-type aldolase